Ankrah2021 - Genome scale metabolic model of Drosophila gut microbe Lactobacillus plantarum (BioModels MODEL2002040006): Peptidoglycan Biosynthesis
Organism: Lactiplantibacillus plantarum
9 reactions and 10 genes.

1. UDP-N-acetylglucosamine 1-carboxyvinyltransferase (UAGCVT), EC 2.5.1.7
   Phosphoenolpyruvate + UDP-N-acetyl-D-glucosamine => Phosphate + UDP-N-acetyl-3-O-(1-carboxyvinyl)-D-glucosamine  (cytoplasm)
   Genes: LpDm1_0513 or LpDm1_0760

2. UDP-N-acetylenolpyruvoylglucosamine reductase (UAPGR), EC 1.3.1.98
   H+ + Nicotinamide adenine dinucleotide phosphate - reduced + UDP-N-acetyl-3-O-(1-carboxyvinyl)-D-glucosamine => Nicotinamide adenine dinucleotide phosphate + UDP-N-acetylmuramate  (cytoplasm)
   Genes: LpDm1_0787

3. UDP-N-acetylmuramoyl-L-alanine synthetase (UAMAS), EC 6.3.2.8
   L-Alanine + ATP + UDP-N-acetylmuramate => ADP + H+ + Phosphate + UDP-N-acetylmuramoyl-L-alanine  (cytoplasm)
   Genes: LpDm1_1942

4. UDP-N-acetylmuramoyl-L-alanyl-D-glutamate synthetase (UAMAGS), EC 6.3.2.9
   ATP + D-Glutamate + UDP-N-acetylmuramoyl-L-alanine => ADP + H+ + Phosphate + UDP-N-acetylmuramoyl-L-alanyl-D-glutamate  (cytoplasm)
   Genes: LpDm1_1477

5. UDP-N-acetylmuramoyl-L-alanyl-D-glutamyl-meso-2,6-diaminopimelate synthetase (UAAGDS), EC 6.3.2.13
   meso-2,6-Diaminoheptanedioate + ATP + UDP-N-acetylmuramoyl-L-alanyl-D-glutamate => ADP + H+ + Phosphate + UDP-N-acetylmuramoyl-L-alanyl-D-gamma-glutamyl-meso-2,6-diaminopimelate  (cytoplasm)
   Genes: LpDm1_1540

6. UDP-N-acetylmuramoyl-L-alanyl-D-glutamyl-meso-2,6-diaminopimeloyl-D-alanyl-D-alanine synthetase (UGMDDS), EC 6.3.2.15
   D-Alanyl-D-alanine + ATP + UDP-N-acetylmuramoyl-L-alanyl-D-gamma-glutamyl-meso-2,6-diaminopimelate => ADP + H+ + Phosphate + UDP-N-acetylmuramoyl-L-alanyl-D-glutamyl-meso-2,6-diaminopimeloyl-D-alanyl-D-alanine  (cytoplasm)
   Genes: LpDm1_0768

7. Phospho-N-acetylmuramoyl-pentapeptide-transferase (meso-2,6-diaminopimelate) (PAPPT3), EC 2.7.8.13
   Undecaprenyl phosphate + UDP-N-acetylmuramoyl-L-alanyl-D-glutamyl-meso-2,6-diaminopimeloyl-D-alanyl-D-alanine => Undecaprenyl-diphospho-N-acetylmuramoyl-L-alanyl-D-glutamyl-meso-2,6-diaminopimeloyl-D-alanyl-D-alanine + UMP  (cytoplasm)
   Genes: LpDm1_1476

8. UDP-N-acetylglucosamine-N-acetylmuramyl-(pentapeptide)pyrophosphoryl-undecaprenol N-acetylglucosamine transferase (UAGPT3), EC 2.4.1.227
   UDP-N-acetyl-D-glucosamine + Undecaprenyl-diphospho-N-acetylmuramoyl-L-alanyl-D-glutamyl-meso-2,6-diaminopimeloyl-D-alanyl-D-alanine => H+ + Undecaprenyl-diphospho-N-acetylmuramoyl-(N-acetylglucosamine)-L-ala-D-glu-meso-2,6-diaminopimeloyl-D-ala-D-ala + UDP  (cytoplasm)
   Genes: LpDm1_1478

9. TAPGL4
   undecaprenyl-teichoic acid with ribitol => teichoic acid containing ribitol-P + Undecaprenyl phosphate  (cytoplasm)
   Genes: non-geneassociatedreaction